Compound: Urea-1-carboxylate
KEGG compound C01010
Also called: Allophanate; Allophanic acid

Properties
* Formula: C2H4N2O3
* Exact mass: 104.0222
* Mol weight: 104.07

Reactions
* Urea-1-carboxylate + H2O <=> 2 CO2 + 2 Ammonia (R00005, EC 3.5.1.54)
* ATP + Urea + HCO3- <=> ADP + Orthophosphate + Urea-1-carboxylate (R00774, EC 6.3.4.6)
* Biuret + H2O <=> Urea-1-carboxylate + Ammonia (R05563, EC 3.5.1.84)
* Urea-1,3-dicarboxylate <=> Urea-1-carboxylate + CO2 (R12334)

Pathways
* Arginine biosynthesis (map00220)
* Atrazine degradation (map00791)
* Metabolic pathways (map01100)
* Biosynthesis of secondary metabolites (map01110)
* Microbial metabolism in diverse environments (map01120)

Cross-references
* CAS: 625-78-5
* PubChem: 4255
* ChEBI: 15832 9889
* J-GLOBAL: J38.544A
